L-proline biosynthesis IV

Organisms with evidence: Datura stramonium, Lupinus angustifolius, Nicotiana tabacum
Source: MetaCyc

Reactions in order:
1. 5-amino-2-oxopentanoate => 1-pyrroline-2-carboxylate + H2O + H+ (RXN-6861)
   no enzyme is linked to this step in the database
2. 1-pyrroline-2-carboxylate + NAD(P)H + 2 H+ => L-proline + NAD(P)+ (EC 1.5.1.49, 1.5.1.1; PYRROLINE-2-CARBOXYLATE-REDUCTASE-RXN)
   enzyme: Δ1-pyrroline-2-carboxylate reductase [Azospirillum brasilense], encoded by lhpI (V5YW53)

Genes (1): lhpI

Identifier: PWY-4281
Pathway class: L-proline Biosynthesis
Expected taxonomic range: Viridiplantae
Expected taxonomic range: Viridiplantae
References: PMID 762087

Summary:
In plants proline can be synthesized from either glutamate [ L-proline biosynthesis I] or ornithine [ L-proline biosynthesis III]. In addition to the route from ornithine to proline described in [ L-proline biosynthesis III] (via L-glutamate-5-semialdehyde and (S)-1-pyrroline-5-carboxylate), an additional route is believed to exist, as depicted in here.

In this alternative ornithine route, the α-amino group of ornithine is lost, (opposed to the δ-amino group in the other route), giving rise to 2-keto-ornithine, which is then converted to proline via 1-pyrroline-2-carboxylate.

This existence of this pathway is supported by radio tracer experiments. No information is available about the enzymes or genes of this pathway in plants.
